Reaction: H+ + NADPH + 21-Dehydrocortisol <-> NADP+ + Cortisol (SABIO-RK)

Ovis aries: 21-hydroxysteroid dehydrogenase (NADP+) (EC 1.1.1.151). Source: The 21-Hydroxysteroid Dehydrogenases of Liver. A NICOTINAMIDE ADENINE DINUCLEOTIDE PHOSPHATE DEHYDROGENASE AND TWO NICOTINAMIDE ADENINE DINUCLEOTIDE DEHYDROGENASES (PMID 14253469).
  - 21-Dehydrocortisol + H+ + NADPH => NADP+ + Cortisol; tissue liver; rate law Michaelis-Menten; pH 5.9, 30 °C; concentration(NADPH) 0.00018 M, concentration(unknown compound) 0.019 mg/ml, kcat 0.00087 s^-1, concentration(21-Dehydrocortisol) 8.3e-05 to 0.000666 M, Km(21-Dehydrocortisol) 0.000177 M
  - H+ + 21-Dehydrocortisol + NADPH => Cortisol + NADP+; tissue liver; rate law Competitive product inhibition; pH 5.9, 30 °C; concentration(21-Dehydrocortisol) 0.00035 M, concentration(NADPH) 1.25e-08 to 1e-07 M, concentration(unknown compound) 0.019 mg/ml, concentration(NADP+) 0 to 0.000311 M, Ki(NADP+) 0.000232 ± 0.000101 M
  - H+ + 21-Dehydrocortisol + NADPH => NADP+ + Cortisol; tissue liver; inhibited by NAD+; rate law Competitive inhibition; pH 5.9, 30 °C; concentration(NADPH) 4e-09 to 1e-07 M, Ki(NAD+) 0.0012 ± 0.00031 M, concentration(21-Dehydrocortisol) 0.00035 M, concentration(NAD+) 0 to 0.00106 M, concentration(unknown compound) 0.019 mg/ml
  - NADPH + 21-Dehydrocortisol + H+ => NADP+ + Cortisol; tissue liver; rate law Michaelis-Menten; pH 6.3, 30 °C; concentration(NADPH) 2.48e-06 to 8.27e-06 M, Km(NADPH) 2.1e-05 M, concentration(21-Dehydrocortisol) 0.00034 M, concentration(unknown compound) 0.019 mg/ml
  - 21-Dehydrocortisol + H+ + NADPH => NADP+ + Cortisol; tissue liver; rate law Michaelis-Menten; pH 7.2, 30 °C; concentration(NADPH) 2.48e-06 to 8.27e-06 M, Km(NADPH) 1.5e-05 M, concentration(unknown compound) 0.019 mg/ml, concentration(21-Dehydrocortisol) 0.00034 M
Rattus norvegicus: estradiol 17beta-dehydrogenase (EC 1.1.1.62), Akr1c1 (Q3MHS3). Source: Molecular cloning of a novel type of rat cytoplasmic 17beta-hydroxysteroid dehydrogenase distinct from the type 5 isozyme (PMID 16788056).
  - 21-Dehydrocortisol + NADPH + H+ => Cortisol + NADP+; tissue liver; rate law Michaelis-Menten; recombinant; pH 7.4, 25 °C; Km(21-Dehydrocortisol) 2.8e-06 M, kcat/Km(21-Dehydrocortisol) 4.333e+04 M^-1 s^-1, concentration(NADPH) 0.0001 M, kcat 0.12 s^-1